Reaction: 2-C-methyl-D-erythritol 2,4-cyclic diphosphate (MNXM1168) + H(+) (MNXM1) + 2 Reduced-ferredoxins (MNXM681091) = (2E)-4-hydroxy-3-methylbut-2-enyl diphosphate (MNXM1370498) + 2 Oxidized-ferredoxins (MNXM588581) + H2O (WATER)
Mass and charge balanced.
Compounds:
- 2-C-methyl-D-erythritol 2,4-cyclic diphosphate (MNXM1168; chebi:58483), C5H10O9P2, charge -2, SMILES C[C@@]1(CO)OP(=O)([O-])OP(=O)([O-])OC[C@H]1O
- H(+) (MNXM1; mnx:PROTON), H, charge 1, SMILES [H+]
- Reduced-ferredoxins (MNXM681091; seedM:cpd28082), Fe2S2*8, charge 5, SMILES [*][*][Fe+2]1([*][*])S[Fe+3]([*][*])([*][*])S1
- (2E)-4-hydroxy-3-methylbut-2-enyl diphosphate (MNXM1370498; chebi:128753), C5H9O8P2, charge -3, SMILES C/C(=C\COP(=O)([O-])OP(=O)([O-])[O-])CO
- Oxidized-ferredoxins (MNXM588581; seedM:cpd27757), Fe2S2*8, charge 6, SMILES [*][*][Fe+3]1([*][*])S[Fe+3]([*][*])([*][*])S1
- H2O (WATER; mnx:WATER), H2O, charge 0, SMILES [H]O[H]

The same reaction in each source database:
- ModelSEED: H2O + 1-Hydroxy-2-methyl-2-butenyl 4-diphosphate + 2 Oxidized-ferredoxins = 2 H+ + 2-C-methyl-D-erythritol2-4-cyclodiphosphate + 2 Reduced-ferredoxins

Names: (E)-4-hydroxy-3-methylbut-2-enyl-diphosphate synthase; (E)-4-hydroxy-3-methylbut-2-en-1-yl-diphosphate:oxidized ferredoxin oxidoreductase; (E)-4-hydroxy-3-methylbut-2-en-1-yl-diphosphate:protein-disulfide oxidoreductase (hydrating) (incorrect); (E)-4-hydroxy-3-methylbut-2-enyl diphosphate synthase; 4-hydroxy-3-methylbut-2-en-1-yl diphosphate synthase; GcpE; RXN0-882.c; RXN0-882.d; (E)-4-hydroxy-3-methylbut-2-enyl-diphosphate synthase (ferredoxin)
EC numbers: 1.17.7.1 ((E)-4-hydroxy-3-methylbut-2-enyl-diphosphate synthase (ferredoxin))
Source identifiers: ModelSEED rxn26477, ModelSEED rxn28796
MetaNetX MNXR177766
